Pathway figure: Core pathways involved in development of Peyronie’s disease and their interrelationships
Paper: Molecular Mechanisms and Risk Factors Related to the Pathogenesis of Peyronie’s Disease. Yozo Mitsui, et al. Int J Mol Sci. 2023 Jun;24(12). PMC10299070, F3
Possible Homo sapiens genes, matched automatically to the figure's text: SHH, SMO, PTCH1, DKK1, SFRP1, RHOA, SMAD7, SMAD2, SMAD3, IGF1, SMAD4, SERPINE1, NR4A1

Caption: Schematic representation of core pathways involved in development of Peyronie’s disease and their interrelationships. In canonical TGF-β signaling, binding of TGF-β1 to the receptor leads to phosphorylation of SMAD2/SMAD3, triggering a cascade of responses. Phosphorylated SMAD2/SMAD3 in a complex with SMAD4 is then translocated to the nucleus, leading to the increased transcription of profibrotic genes. SMAD7, an inhibitory SMAD, is downregulated in PD and activates the TGF-β/SMAD signaling pathway. CTGF is directly induced by ERK1/2 and by non–canonical TGF-β signaling and then promotes TGF-β1 activity by decreasing SMAD7 expression and activating SMAD2 phosphorylation. IGF-1, which inhibits the transition of SMAD3 to nucleation, is also decreased in PD and contributes to the promotion of the TGF-β/SMAD pathway. TGF-β1 signaling also induces transcription of the profibrotic Hedgehog transcription factor GLI2, upregulates WNT ligands, and activates WNT/β-catenin signaling. Under activation of WNT signaling, GSK-3β loss of function prevents β-catenin phosphorylation. Subsequently, the unphosphorylated form of β-catenin accumulates in cytoplasm and enters the nucleus and then finally activates WNT target genes with the help of TCF/LEF family proteins. TGF-β1 inhibits the transcription of the WNT suppressors DKK1 and SFRP1 in a p38-dependent manner, and further activates the WNT/β-catenin signaling pathway involved in fibrosis. The profibrotic mechanism of TGF-β1-induced PI3K/AKT signaling involves the inactivation of NR4A1, which inhibits the expression of profibrotic genes. αVβ integrins activate intracellular signaling pathways, including RHOA/ROCK signaling. Subsequently, formation of F-actin stress fibers and translocation of YAP/TAZ to the nucleus are activated, promoting profibrotic gene expression via TEAD activation. Additionally, RHOA/ROCK signaling activates p300 in the nucleus through the activation of AKT, further promoting the transcription of profibrotic genes. YAP and TAZ also bind to the phosphorylated SMAD2/SMAD3 and SMAD4 complexes formed in the nucleus, and induce SERPINE1 transcription, thus leading to the excessive accumulation of ECM. TGF-β1–transforming growth factor-β1; CTGF–connective tissue growth factor; ERK1/2–extracellular signal-regulated kinase 1/2; IGF-1–insulin growth factor-1; PD–Peyronie’s disease; GLI2–GLI family zinc finger 2; WNT–wingless/int1; DKK1–dickkopf-related protein 1; SFRP1–secreted frizzled-related protein1; PI3K/AKT–phosphoinositide 3-kinase/RAC-α serine/threonine protein kinase; NR4A1–nuclear receptor subfamily 4 group A member 1; ROCK–RAS homologue gene family-associated kinase; YAP/TAZ–yes-associated protein 1/transcriptional coactivator with PDZ-binding motif; SERPINE1–serpin family E member 1; SHH–sonic hedgehog; SMO–smoothened; JNK–c-Jun N-terminal kinase; GSK3β–glycogen synthase kinase 3; TCF/LEF–T cell factor/lymphoid enhancer factor; LRP5/6–low-density lipoprotein receptor-related protein 5/6
